Kinetic measurements of one enzymatic reaction
Leishmania major: glycylpeptide N-tetradecanoyltransferase (EC 2.3.1.97), Q4Q5S8. Source: Characterization and selective inhibition of myristoyl-CoA:protein N-myristoyltransferase from Trypanosoma brucei and Leishmania major (PMID 16480339).
  forward direction; rate law Sequential ordered Bi Bi; recombinant; pH 7.4, 30 °C; Vmax 6e-08 ± 6e-09 M s^-1, concentration(unknown compound) 0.0001 mg/ml, concentration(Glycylpeptide) 1.28e-05 to 0.000205 M, kcat/Km(Glycylpeptide) 2.19e+05 M^-1 s^-1, concentration(Myristoyl-CoA) 5e-06 M, Km(Glycylpeptide) 0.00011 ± 3.3e-05 M, kcat 24 s^-1
  forward direction; rate law Sequential ordered Bi Bi; recombinant; pH 7.4, 30 °C; Km(Myristoyl-CoA) 1.37e-06 ± 2.9e-07 M, Vmax 5.9e-08 ± 1e-08 M s^-1, concentration(Myristoyl-CoA) 3.8e-07 to 9.16e-06 M, concentration(unknown compound) 0.0001 mg/ml, concentration(Glycylpeptide) 0.000103 M, kcat/Km(Myristoyl-CoA) 1.722e+07 M^-1 s^-1, kcat 23.6 s^-1
Trypanosoma brucei: glycylpeptide N-tetradecanoyltransferase (EC 2.3.1.97).
  forward direction; rate law Sequential ordered Bi Bi; recombinant; pH 7.4, 30 °C; concentration(Glycylpeptide) 0.000103 M, concentration(Myristoyl-CoA) 3.8e-07 to 9.16e-06 M, concentration(unknown compound) 0.0001 mg/ml, Km(Myristoyl-CoA) 1.78e-06 ± 4e-07 M, kcat 76.8 s^-1, Vmax 7.6e-08 ± 5.9e-09 M s^-1, kcat/Km(Myristoyl-CoA) 4.32e+07 M^-1 s^-1
Trypanosoma brucei: glycylpeptide N-tetradecanoyltransferase (EC 2.3.1.97), Tb10.61.2550 (Q388H8). Source: Characterization and selective inhibition of myristoyl-CoA:protein N-myristoyltransferase from Trypanosoma brucei and Leishmania major (PMID 16480339).
  forward direction; rate law Sequential ordered Bi Bi; recombinant; pH 7.4, 30 °C; Vmax 3.6e-08 ± 1.7e-09 M s^-1, concentration(unknown compound) 0.0001 mg/ml, kcat 18.2 s^-1, concentration(Glycylpeptide) 3.2e-07 to 8e-05 M, kcat/Km(Glycylpeptide) 1.61e+06 M^-1 s^-1, concentration(Myristoyl-CoA) 5e-06 M, Km(Glycylpeptide) 1.13e-05 ± 1.41e-06 M

Reaction: Myristoyl-CoA + Glycylpeptide <-> Coenzyme A + N-Tetradecanoylglycylpeptide (SABIO-RK)
KEGG Reaction: R03992
MetaNetX Reaction: MNXR151697
MetaCyc Reaction: 2.3.1.97-RXN